Maltotetraose
KEGG compound C02052

## Properties
- Formula: C24H42O21
- Exact mass: 666.2219
- Mol weight: 666.58

## Cross-references
- CAS: 34612-38-9
- PubChem: 5141
- ChEBI: 143180 28460
- KNApSAcK: C00018031
- PDB-CCD: MTT[PDBj]
- NIKKAJI: J163.753C
